Kinetic measurements of one enzymatic reaction
Bos taurus: prostaglandin-F synthase (EC 1.1.1.188), AKR1C3 (P52897). Source: Enzymatic formation of prostaglandin F2 alpha from prostaglandin H2 and D2. Purification and properties of prostaglandin F synthetase from bovine lung (PMID 3858278).
  forward direction; tissue lung; pH 6.5, 37 °C; concentration(Prostaglandin A2) 0 to 0.001 M, concentration(NADP+) 8e-05 M, Km(Prostaglandin A2) 0.00025 M

Reaction: H+ + NADPH + Prostaglandin A2 <-> Unknown + NADP+ (SABIO-RK)